Relations of Homo sapiens SLC25A11 in Comparative Toxicogenomics Database, through Pathway Commons
Gene-to-gene relations here were derived automatically, often by joining two papers through a shared chemical. They need not mean that one gene acts on the other.

SLC25A11 has its state changed by AQP7 [PMID 11972053, 32406909]; AQP9 [PMID 11972053, 19341753, 32406909]; AS3MT [PMID 28537708, 32406909]; CTSL [PMID 23968587, 32406909]; GSTO1 [PMID 16930657, 32406909]; PNP [PMID 12928150, 19248796, 32406909]; SLCO1B1 [PMID 16479312, 32406909].
SLC25A11 is affected by 4,4'-sulfonyldiphenol [PMID 34186270]; Bisphenol B [PMID 34186270]; Enterolactone [PMID 19167446]; Resveratrol [PMID 19167446, 22610192, 23557933]; Vincristine [PMID 23649840]; acrylamide [PMID 32763439]; all-trans-retinoic acid [PMID 33167477]; aristolochic acid A [PMID 33212167]; arsenite(3-) [PMID 32406909]; atrazine [PMID 22378314]; benzo[a]pyrene [PMID 20106945]; bisphenol A [PMID 37567409]; bortezomib [PMID 20977926]; cadmium atom [PMID 35301059]; cisplatin [PMID 27392435]; cobalt dichloride [PMID 19320972, 19376846, 24386269]; copper(II) sulfate [PMID 19549813]; coumestrol [PMID 19167446]; cyclosporin A [PMID 20106945, 25562108]; doxorubicin [PMID 29803840]; isotretinoin [PMID 20436886]; ivermectin [PMID 32959892]; methyl methanesulfonate [PMID 23649840]; nickel atom [PMID 23195993]; paracetamol [PMID 25704631, 33387578].
SLC25A11 is affected by perfluorooctanoic acid [PMID 26879310]; sodium arsenite [PMID 34032870]; sunitinib [PMID 31533062]; thapsigargin [PMID 22378314]; tunicamycin [PMID 22378314]; valproic acid [PMID 29154799]; zidovudine [PMID 24292225].
SLC25A11 is in a complex with G3BP1.